THI22 (SGD:S000006325)
Organism: Saccharomyces cerevisiae S288C
Type: Gene Ontology causal activity model

Annotated activities:
- THI22 has no recorded molecular function [GO_REF:0000015]
- THI22 acts in thiamine biosynthetic process [PMID 10383756]
Other statements:
- THI22 has no recorded location [GO_REF:0000015]